hydrogen sulfide biosynthesis II (mammalian)

Organisms with evidence: Homo sapiens, Escherichia coli str. K-12 substr. MG1655, Fusobacterium nucleatum, Saccharomyces cerevisiae
Source: MetaCyc
The source copy stores no step order; order and directions below are inferred from shared metabolites.

Identifier: PWY66-426
Pathway class: Hydrogen Sulfide Biosynthesis; Metabolic Clusters
Expected taxonomic range: Mammalia

Reaction steps:
1. L-cysteine + L-homocysteine <=> L-cystathionine + hydrogen sulfide (EC 4.2.1.22; RXN66-562)
   enzyme: L-cystathionine synthase [Homo sapiens], encoded by CTH (P32929); cofactors: pyridoxal 5'-phosphate
   enzyme: cystathionine β-synthase [Homo sapiens], encoded by CBS (P35520); cofactors: heme c, pyridoxal 5'-phosphate; activated by S-adenosyl-L-methionine
2. 2 L-cysteine <=> lanthionine + hydrogen sulfide (EC 4.2.1.22; RXN66-534)
   enzyme: lanthionine β-synthase [Homo sapiens], encoded by CBS (P35520); cofactors: heme c, pyridoxal 5'-phosphate; activated by S-adenosyl-L-methionine
   enzyme: lanthionine synthase [Homo sapiens], encoded by CTH (P32929); cofactors: pyridoxal 5'-phosphate
3. 2 L-homocysteine => hydrogen sulfide + L-homolanthionine (RXN-14632)
   enzyme: L-homolanthionine synthase [Homo sapiens], encoded by CTH (P32929); cofactors: pyridoxal 5'-phosphate
4. L-cysteine + H2O <=> L-serine + hydrogen sulfide (EC 4.2.1.22; RXN-19038)
   enzyme: L-serine β-synthase [Homo sapiens], encoded by CBS (P35520); cofactors: heme c, pyridoxal 5'-phosphate; activated by S-adenosyl-L-methionine
5. L-cysteine + H2O => pyruvate + hydrogen sulfide + ammonium (EC 4.4.1.1, 4.4.1.28; LCYSDESULF-RXN)
   enzyme: L-cysteine desulfhydrase [Escherichia coli], encoded by metC (b3008), malY (b1622); cofactors: pyridoxal 5'-phosphate; located in cytosol
   enzyme: L-cysteine desulfhydrase [Escherichia coli], encoded by tnaA (b3708), cysK (b2414), cysM (b2421); located in cytosol
   enzyme: L-cysteine desulfhydrase [Fusobacterium nucleatum], encoded by cdl (Q8L0X3)
   enzyme: L-cysteine desulfidase [Escherichia coli], encoded by cyuA (b4470); located in cytosol
   enzyme: cysteine desulfhydrase [Homo sapiens], encoded by CTH (P32929); cofactors: pyridoxal 5'-phosphate
   enzyme: L-cysteine desulfidase [Saccharomyces cerevisiae], encoded by IRC7 (YFR055W); cofactors: pyridoxal 5'-phosphate; located in cytoplasm
6. H2O + L-homocysteine => hydrogen sulfide + 2-oxobutanoate + ammonium (EC 4.4.1.2; HOMOCYSTEINE-DESULFHYDRASE-RXN)
   enzyme: homocysteine desulfhydrase [Homo sapiens], encoded by CTH (P32929); cofactors: pyridoxal 5'-phosphate

Genes (10): CTH, CBS, metC, tnaA, cdl, cysK, malY, cyuA, IRC7, cysM
